Organism: Homo sapiens
Source: miRTarBase
Content: experimentally tested microRNA to target interactions; genes are those of the organism named

Weak evidence from HITS-CLIP, PMID 19536157 (4):
- TRMT5 (tRNA methyltransferase 5)
- CDC27 (cell division cycle 27)
- CACNA2D1 (calcium voltage-gated channel auxiliary subunit alpha2delta 1)
- BRMS1 (BRMS1 transcriptional repressor and anoikis regulator)

Weak evidence from HITS-CLIP, PMID 23313552 (1):
SLC6A8

Weak evidence from HITS-CLIP, PMID 23824327 (7):
- DPF2 (double PHD fingers 2)
- KCNJ11 (potassium inwardly rectifying channel subfamily J member 11)
- PDE3A (phosphodiesterase 3A)
- PLEKHA2 (pleckstrin homology domain containing A2)
- RASSF6 (Ras association domain family member 6)
- ZKSCAN2 (zinc finger with KRAB and SCAN domains 2)
- ZNF747 (zinc finger protein 747)

Weak evidence from HITS-CLIP, PMID 27418678 (2):
- MAPKAPK2 (MAPK activated protein kinase 2)
- OCIAD2 (OCIA domain containing 2)

Weak evidence from PAR-CLIP, PMID 20371350 (6):
- AASDHPPT (aminoadipate-semialdehyde dehydrogenase-phosphopantetheinyl transferase)
- CKAP2L (cytoskeleton associated protein 2L)
- E2F3 (E2F transcription factor 3)
- ITGB1 (integrin subunit beta 1)
- PCNA (proliferating cell nuclear antigen)
- ZBTB18 (zinc finger and BTB domain containing 18)

Weak evidence from PAR-CLIP, PMID 21572407 (4):
ZBTB41, PNISR, PABPC1, TMEM101

Weak evidence from PAR-CLIP, PMID 22012620 (3):
TNPO1, GMDS, PAFAH1B2

Weak evidence from PAR-CLIP, PMID 22100165 (1):
ZNRF2

Weak evidence from PAR-CLIP, PMID 22291592 (1):
- PTCHD4 (patched domain containing 4)

Weak evidence from PAR-CLIP, PMID 23446348 (9):
MRGBP, FAM182B, GOLGA7, AMD1, WASL, KLHL15, SLC39A10, SOX4, UBL4A

Weak evidence from PAR-CLIP, PMID 23592263 (1):
RER1

Weak evidence from PAR-CLIP, PMID 24398324 (2):
- NAPEPLD (N-acyl phosphatidylethanolamine phospholipase D)
- EBAG9 (estrogen receptor binding site associated antigen 9)

Weak evidence from PAR-CLIP, PMID 26701625 (5):
ABL1, CFL1, GINS3, SHOX2, TRPV2

Weak evidence from PAR-CLIP, PMID 27292025 (4):
VSTM4, RPL41, RDH11, MPHOSPH9

microRNA: hsa-miR-4799-3p
